PHOSPHO-BARA-HIS (cpd29492) in ModelSEED biochemistry

Formed in:
- PHOSPHO-BARA-ASP <=> PHOSPHO-BARA-HIS (rxn28779)
Consumed in:
- OMPR-MONOMER + PHOSPHO-BARA-HIS <=> BARA-MONOMER + PHOSPHO-OMPR (rxn27732)
- EG11140-MONOMER + PHOSPHO-BARA-HIS <=> BARA-MONOMER + MONOMER0-1 (rxn28652)